A KEGG ortholog group

Name of this ortholog: mediator of RNA polymerase II transcription subunit 9, fungi type
KEGG ortholog K15150
Symbol: CSE2, MED9

## Genes in model organisms
  Saccharomyces cerevisiae (budding yeast): CSE2
